Glycolysis in Staphylococcus aureus (strain NCTC 8325 / PS 47)

Class: Carbohydrate degradation

Sub-pathway: D-glyceraldehyde 3-phosphate and glycerone phosphate from D-glucose
Step 2 of 4: Glucose-6-phosphate isomerase, gene pgi (SAOUHSC_00900), UniProt Q2FZU0, EC 5.3.1.9
  alpha-D-glucose 6-phosphate = beta-D-fructose 6-phosphate [RHEA:11816]
  Location: Cytoplasm
  Function: Catalyzes the reversible isomerization of glucose-6-phosphate to fructose-6-phosphate.
  Evidence for the pathway: by sequence model
Step 3 of 4: ATP-dependent 6-phosphofructokinase, gene pfkA (SAOUHSC_01807), UniProt Q2FXM8, EC 2.7.1.11
  beta-D-fructose 6-phosphate + ATP = beta-D-fructose 1,6-bisphosphate + ADP + H(+) [RHEA:16109] PMID:29940104
  Cofactors: Mg(2+)
  Regulation: Exists as both a dimer and a tetramer and the equilibrium between the active tetramer and inactive dimer is regulated by several allosteric effectors, including protein concentration, pH, ADP, ATP, AMP-PNP, and F6P. ADP, ATP, low pH, and AMP-PNP shift the equilibrium toward the dimer.
  Location: Cytoplasm
  Evidence for the pathway: by sequence model
Step 4 of 4: Fructose-bisphosphate aldolase class 1, gene fda (SAOUHSC_02926), UniProt Q2FV17, EC 4.1.2.13
  beta-D-fructose 1,6-bisphosphate = D-glyceraldehyde 3-phosphate + dihydroxyacetone phosphate [RHEA:14729]
  Evidence for the pathway: by sequence model

Sub-pathway: D-glyceraldehyde 3-phosphate from glycerone phosphate
Step 1 of 1: Triosephosphate isomerase, gene tpiA (SAOUHSC_00797), UniProt Q2G030, EC 5.3.1.1
  D-glyceraldehyde 3-phosphate = dihydroxyacetone phosphate [RHEA:18585]
  Location: Cytoplasm
  Evidence for the pathway: by sequence model

Sub-pathway: pyruvate from D-glyceraldehyde 3-phosphate
Step 2 of 5: Phosphoglycerate kinase, gene pgk (SAOUHSC_00796), UniProt Q2G031, EC 2.7.2.3
  (2R)-3-phosphoglycerate + ATP = (2R)-3-phospho-glyceroyl phosphate + ADP [RHEA:14801]
  Location: Cytoplasm
  Evidence for the pathway: by sequence model
Step 3 of 5: 2,3-bisphosphoglycerate-dependent phosphoglycerate mutase, gene gpmA (SAOUHSC_02703), UniProt Q2FVK8, EC 5.4.2.11
  (2R)-2-phosphoglycerate = (2R)-3-phosphoglycerate [RHEA:15901]
  Function: Catalyzes the interconversion of 2-phosphoglycerate and 3-phosphoglycerate.
  Evidence for the pathway: by sequence model
Step 4 of 5: Enolase, gene eno (SAOUHSC_00799), UniProt Q2G028, EC 4.2.1.11
  (2R)-2-phosphoglycerate = phosphoenolpyruvate + H2O [RHEA:10164]
  Cofactors: Mg(2+)
  Location: Cytoplasm. Secreted. Cell surface
  Evidence for the pathway: by sequence model
Step 5 of 5: Pyruvate kinase, gene pyk (SAOUHSC_01806), UniProt Q2FXM9, EC 2.7.1.40
  pyruvate + ATP = phosphoenolpyruvate + ADP + H(+) [RHEA:18157]
  Cofactors: Mg(2+), K(+)
